MNXR195699: 3-oxoadipate:NAD+ oxidoreductase

Reaction: NADH (MNXM10) + maleylacetate (MNXM1363849) + H(+) (MNXM1) = 3-oxoadipate (MNXM716) + NAD(+) (MNXM8)
Mass and charge balanced.
EC numbers: 1.3.1.32 (maleylacetate reductase)

The same reaction in each source database:
- KEGG R02988 (3-oxoadipate:NAD+ oxidoreductase): 3-Oxoadipate + NAD+ <=> 2-Maleylacetate + NADH + H+
- Rhea 16981: 3-oxoadipate + NAD(+) = maleylacetate + NADH + H(+)
